MNXR133388: tyrosinase

Reaction: 2 L-Noradrenalinequinone + 2 H2O = 2 (R)-noradrenaline + O2
Not balanced or not checked.
EC numbers: 1.14.18.1 (tyrosinase)

The same reaction in each source database:
- SABIO-RK 7345: O2 + 2 L-Noradrenaline = 2 H2O + 2 L-Noradrenalinequinone
